Receptor: Ntm
Organism: Mus musculus
Protein name: Neurotrimin

Ligands in cell-cell communication lists:
Ntm (Neurotrimin): listed by ConnectomeDB2025; inferred from the human pair; PMID 30956130, 9801370